# ClpP complex, heptameric (Putative ATP-dependent Clp protease proteolytic subunit, mitochondrial, CLPP, UniProt Q16740)

Organism: Homo sapiens
EC: 3.4.21.92

## Function
Clp cleaves peptides in various proteins in a process that requires ATP hydrolysis. Clp may be responsible for a fairly general and central housekeeping function rather than for the degradation of specific substrates